Septin2 (MGI:MGI:97298)
Organism: Mus musculus
Type: Gene Ontology causal activity model

Annotated activities:
- Septin2 has enzyme regulator activity; input Slc1a3 [PMID 14723703]
- Septin2 has identical protein binding [PMID 16371649]
- Septin2 has molecular adaptor activity [PMID 16371649]
- Septin2 acts causally upstream of or within protein polymerization [PMID 16371649]
- Septin2 acts causally upstream of or within regulation of protein localization [PMID 14723703, PMID 22179047]
- Septin2 acts causally upstream of or within regulation of L-glutamate import across plasma membrane [PMID 14723703]
- Septin2 has protein binding; input Wdpcp [PMID 24302887]
- Septin2 has protein binding; input Septin5 [PMID 11739749]
- Septin2 has protein binding; input Septin7 [PMID 11739749]
- Septin2 has protein binding; input Slc1a3 [PMID 14723703]
Other statements:
- Septin2 (located in actin cytoskeleton) [PMID 16371649]
- Septin2 (located in cell cortex) [PMID 16371649]
- Septin2 (located in cell projection (part of cerebellum; part of Bergmann glial cell)) [PMID 14723703]
- Septin2 (located in cell surface (part of Bergmann glial cell)) [PMID 14723703]
- Septin2 (located in ciliary transition zone) [PMID 24302887]
- Septin2 (located in microtubule cytoskeleton) [PMID 16371649]
- Septin2 (located in midbody) [PMID 16371649]
- Septin2 (located in plasma membrane (part of Bergmann glial cell)) [PMID 14723703]
- Septin2 (located in spindle microtubule) [PMID 16371649]
- Septin2 (located in synapse) [PMID 11739749]